MNXR151140: HslU--HslV peptidase

Reaction: ATP (MNXM3) + a protein (MNXM733323) + H2O (WATER) = ADP (MNXM40333) + 2 C-terminal proteinogenic amino-acid residue (MNXM729060) + phosphate (MNXM9)
Not balanced or not checked.
EC numbers: 3.4.25.2 (HslU--HslV peptidase)

The same reaction in each source database:
- MetaCyc RXN-11136: a protein + ATP + H2O => 2 a peptide + ADP + phosphate
